Automatic matches of the figure's words to Homo sapiens gene names (unchecked): EGFR, TLR4, TIRAP, MYD88, MMP9, MAF, NQO1, IL1B, ATF2
Automatic matches of the figure's words to Mus musculus gene names (unchecked): Egfr, Tlr4, Apk, Tirap, Myd88, Mmp9, Maf, 106821731, Nq1, Atf2

Caption: Illustration of antimetastatic potential of genistein (Gen) in cancer. Genistein activates genistein-mediated activated protein kinase (AMPK)/mitogen-activated protein kinase (MAPK)/protein kinase C (PKC) pathways; the downstream of these sequences is the activation of neuronal nitric oxide synthase (nNOS), which activates the production of NO that possess a strong antioxidant/anti-inflammatory activity. Genistein also inhibits the activity of cycloxygenase-2 (COX-2), whether through the activation of AMPK pathway, or by inactivation of PIP3 pathway. Notably, COX-2 causes upregulation of vascular endothelial growth factor (VEGF) and VEGF-R activation. Further, the overexpression of COX-2 promotes the production of PGH2, which further metabolized to prostaglandin E2 (PGE2), prostacyclin (PGI2), and thromboxane A2 (TXA2). Genistein inactivates TLR4 dimerization, thus abolishes MyD88 or TIR-domain-containing adapter-inducing interferon-β (TRIF) to activate nuclear factor-κB (NF-κB), so inhibit its translocation into the nucleus, and that prevents the upregulation of proinflammatory cytokines. Genistein possesses a strong inhibitory effect on oxidative stress by activating the nuclear factor erythroid 2-related factor 2 (Nrf2)-heme oxygenase-1 (HO-1)/NAD(P)H dehydrogenase (quinone) 1 (NQO1) pathway. Since, genistein is able to activate the Nrf2/NQO1 pathway. After being phosphorylated, Nrf2 activates antioxidant response element (ARE) and enhances transcription of Nrf2-regulated genes including NQO-1, HO-1, and glutathione S-transferase (GST). Also, Genistein has a potent anti-inflammatory effect through prevention of tumor necrosis factor-α (TNF-α)-induced NF-κB translocation into the nucleus, and inhibition of MAPKs/c-Jun N-terminal kinase (JNK)/c-Jun pathway, which decline the induction of the inflammatory mediators. Genistein also abolishes the activation of signal transducer and activator of transcription 1 (STAT1)/signal transducer and activator of transcription 3 (STAT3) and prevents their translocation into the nucleus through downregulating the activity of JNK.
Paper: Molecular Mechanisms of Action of Genistein in Cancer: Recent Advances. Hardeep Singh Tuli, et al. Front Pharmacol. 2019;10:1336. PMC6910185, F7
Pathway figure: Illustration of antimetastatic potential of genistein (Gen) in cancer
